Type: complex
Organism: Homo sapiens

Targets:
[this complex] up-regulates the quantity of SORT1 by binding. PMID 31767632
[this complex] is a component of AP-1/clathrin vescicle (complex). PMID 23103167

Regulator: AP-1 complex
Identifier: SIGNOR-C248
Members: AP1G1, AP1S1, AP1B1, AP1M1